Research Progress on the Regulation Mechanism of Key Signal Pathways Affecting the Prognosis of Glioma
Research Progress on the Regulation Mechanism of Key Signal Pathways Affecting the Prognosis of Glioma. Hao Wu, et al. Front Mol Neurosci. 2022;15:910543. PMC9354928, F11

MAPK signaling pathway.

Text mining of the figure suggests these Homo sapiens genes: ARAF, BRAF, GRB2, NF1, CDKN2A, TP53, STAT1
Text mining of the figure suggests these Mus musculus genes: Araf, Braf, Grb2, Nf1, ras, Cdkn2a, Mapk14, Stat1
